EC 2.3.1.31: homoserine O-acetyltransferase (BRENDA) (part 2 of 3)
Reaction: acetyl-CoA + L-homoserine = CoA + O-acetyl-L-homoserine

Protein in Paenibacillus polymyxa: studied in [Yamagata 1988]; met-auxotroph strain M4 [Wyman 1975]
Reaction and mechanism in Paenibacillus polymyxa: acetyl-CoA + L-homoserine = CoA + O-acetyl-L-homoserine (ping-pong reaction mechanism) [Yamagata 1988]
Substrates and products in Paenibacillus polymyxa: acetyl-CoA + L-homoserine -> CoA + O-acetyl-L-homoserine [Yamagata 1988, Wyman 1975]; catalyzes reversible L-homoserine/O-acetyl-L-homoserine exchange in the absence of acetyl-CoA [Wyman 1975]
Inhibitors (-) in Paenibacillus polymyxa: Ethionine [Wyman 1975]; L-methionine (addition of S-adenosyl-L-methionine enhances the inhibitory effect; multivalent feed-back inhibition) [Wyman 1975]; no inhibition by Cu2+, Cd2+, Co2+, Fe2+, Hg2+, Mg2+, Mn2+, Ni2+, CoA [Wyman 1975]; S-adenosyl-L-methionine (addition of L-methionine enhances the inhibitory effect; multivalent feed-back inhibition) [Wyman 1975]; Zn2+ (reversible) [Wyman 1975]
Ki in Paenibacillus polymyxa: 0.003 mM for Zn2+ [Wyman 1975]
KM in Paenibacillus polymyxa: 0.2 mM for acetyl-CoA [Yamagata 1988, Wyman 1975]; 0.2 mM for L-homoserine [Wyman 1975]; 10 mM for L-homoserine (exchange reaction) [Wyman 1975]
Specific activity in Paenibacillus polymyxa: 1.17 µmol/min/mg [Wyman 1975]
Subunits in Paenibacillus polymyxa: monomer (1 * 37000, SDS-PAGE) [Wyman 1975]
Molecular weight in Paenibacillus polymyxa: 37000 Da (1 * 37000, SDS-PAGE) [Wyman 1975]; 40000 Da (sucrose density gradient centrifugation, PAGE) [Wyman 1975]
pH optimum in Paenibacillus polymyxa: 7.5-8 [Wyman 1975]
pH range in Paenibacillus polymyxa: 6.6-9 (more than half-maximal activity over this range) [Wyman 1975]
Temperature optimum in Paenibacillus polymyxa: 8 °C (assay at) [Wyman 1975]
Thermal stability in Paenibacillus polymyxa: t1/2: 15 min [Wyman 1975]; 8 °C (t1/2: 10 min) [Wyman 1975]; 25 °C (most rapid and irreversible inactivation) [Wyman 1975]
Storage in Paenibacillus polymyxa: -10°C, t1/2: 3 months [Wyman 1975]
Purification in Paenibacillus polymyxa: partial [Wyman 1975]

Protein in Streptomyces lavendulae: dcsE (D2Z028) (gene dcsE; gene dcsE) [Oda 2013]
Natural substrates and products in Streptomyces lavendulae: acetyl-CoA + L-homoserine -> CoA + O-acetyl-L-homoserine [Oda 2013]
Substrates and products in Streptomyces lavendulae: the enzyme prefers L-serine as a substrate, cf. EC 2.3.1.30, but is also active with L-homoserine, substrate specificity, overview [Oda 2013]
KM in Streptomyces lavendulae: 1 mM for L-homoserine (recombinant His-tagged mutant P55G enzyme, pH 8.0, 30°C) [Oda 2013]; 2 mM for L-homoserine (recombinant His-tagged mutant G52A/P55G enzyme, pH 8.0, 30°C) [Oda 2013]; 25 mM for L-homoserine (recombinant His-tagged mutant G52A enzyme, pH 8.0, 30°C) [Oda 2013]; 98 mM for L-homoserine (recombinant His-tagged wild-type enzyme, pH 8.0, 30°C) [Oda 2013]
kcat in Streptomyces lavendulae: 0.22 s-1 for L-homoserine (recombinant His-tagged mutant G52A enzyme, pH 8.0, 30°C) [Oda 2013]; 0.63 s-1 for L-homoserine (recombinant His-tagged mutant P55G enzyme, pH 8.0, 30°C) [Oda 2013]; 0.78 s-1 for L-homoserine (recombinant His-tagged mutant G52A/P55G enzyme, pH 8.0, 30°C) [Oda 2013]; 1.47 s-1 for L-homoserine (recombinant His-tagged wild-type enzyme, pH 8.0, 30°C) [Oda 2013]
kcat/KM in Streptomyces lavendulae: 0.009 mM-1 s-1 for L-homoserine (recombinant His-tagged mutant G52A enzyme, pH 8.0, 30°C) [Oda 2013]; 0.015 mM-1 s-1 for L-homoserine (recombinant His-tagged wild-type enzyme, pH 8.0, 30°C) [Oda 2013]; 0.4 mM-1 s-1 for L-homoserine (recombinant His-tagged mutant G52A/P55G enzyme, pH 8.0, 30°C) [Oda 2013]; 0.63 mM-1 s-1 for L-homoserine (recombinant His-tagged mutant P55G enzyme, pH 8.0, 30°C) [Oda 2013]
Function in Streptomyces lavendulae: the enzyme displays a high sequence homology to L-homoserine O-acetyltransferase, but it prefers L-serine over L-homoserine as the substrate, structure analysis and modeling, overview [Oda 2013]
Variants in Streptomyces lavendulae: G52A (site-directed mutagenesis, no activity with L-serine, but with L-homoserine, although the mutant is less active than the wild-type enzyme) [Oda 2013]; G52A/P55G (site-directed mutagenesis, no activity with L-serine, but with L-homoserine, activity with L-homoserine is increased compared to the wild-type enzyme) [Oda 2013]; P55G (site-directed mutagenesis, increased activity with L-serine and with L-homoserine compared to the wild-type enzyme) [Oda 2013]
pH optimum in Streptomyces lavendulae: 8 (assay at) [Oda 2013]
Temperature optimum in Streptomyces lavendulae: 30 °C (assay at) [Oda 2013]
Crystal structure in Streptomyces lavendulae: purified recombinant wild-type and mutant G52A-P55G enzymes, sitting drop vapor diffusion method, mixing of 0.001 ml of 10 mg/ml of protein in 20 mM Tris-HCl, pH 7.6, 0.2 M NaCl, 5 mM dithiothreitol, and 1 mM EDTA, with 0.001 ml of precipitant solution containing 0.1 M Tris-HCl, pH 7.5, 25% w/v PEG 4000, and 0.2 M ammonium acetate, 3 weeks, structure modeling, X-ray diffraction structure determination and analysis at 1.7-1.8 A resolution [Oda 2013]
Cloning in Streptomyces lavendulae: gene dcsE, recombinant expression of N-terminally His6-tagged enzyme in Escherichia coli strain BL21(DE3)pLysS [Oda 2013]
Purification in Streptomyces lavendulae: recombinant N-terminally His6-tagged enzyme from Escherichia coli strain BL21(DE3)pLysS by nickel affinity chromatography, dialysis and ultrafiltration [Oda 2013]
Names used in Streptomyces lavendulae: DcsE [Oda 2013]

Protein in [Brevibacterium] flavum: studied in [Yamagata 1988]; mutant strain M-116 derived from wild-type strain 2247 [Miyajima 1973]
Reaction and mechanism in [Brevibacterium] flavum: acetyl-CoA + L-homoserine = CoA + O-acetyl-L-homoserine (ping-pong reaction mechanism) [Yamagata 1988, Miyajima 1973]
Natural substrates and products in [Brevibacterium] flavum: acetyl-CoA + L-homoserine -> CoA + O-acetyl-L-homoserine (first reaction in L-methionine biosynthesis) [Miyajima 1973]
Substrates and products in [Brevibacterium] flavum: acetyl-CoA + L-homoserine -> CoA + O-acetyl-L-homoserine [Yamagata 1988]; acetyl-CoA + L-homoserine -> CoA + O-acetyl-L-homoserine (succinyl-CoA cannot replace acetyl-CoA) [Miyajima 1973]
Inhibitors (-) in [Brevibacterium] flavum: L-homocysteine (not) [Miyajima 1973]; L-methionine (no inhibition) [Miyajima 1973]; effects of several amino acids with and without addition of L-methionine, overview [Miyajima 1973]; O-acetyl-L-homoserine [Miyajima 1973]; S-adenosyl-L-methionine (weak) [Miyajima 1973]
KM in [Brevibacterium] flavum: 0.05 mM for acetyl-CoA [Yamagata 1988, Miyajima 1973]; 2.8 mM for L-homoserine [Miyajima 1973]
Specific activity in [Brevibacterium] flavum: 0.143 µmol/min/mg [Miyajima 1973]
Variants in [Brevibacterium] flavum: methionine auxotroph strains show no activity [Miyajima 1973]
pH optimum in [Brevibacterium] flavum: 8 [Miyajima 1973]
Temperature optimum in [Brevibacterium] flavum: 30 °C (assay at) [Miyajima 1973]
Purification in [Brevibacterium] flavum: partial [Miyajima 1973]

Protein in Mycobacterium tuberculosis: metXA (P9WJY9) [Chaton 2019]
Natural substrates and products in Mycobacterium tuberculosis: acetyl-CoA + L-homoserine -> CoA + O-acetyl-L-homoserine [Chaton 2019]
Cofactors in Mycobacterium tuberculosis: acetyl-CoA [Chaton 2019]
Inhibitors (-) in Mycobacterium tuberculosis: structure-based drug design for MetX inhibition the enzyme has a highly druggable active site [Chaton 2019]
Function in Mycobacterium tuberculosis: evolution (the organization of the catalytic domains' fold marks MetX as members of the alpha/beta-hydrolase superfamily. It is a highly diverse family that includes proteases, lipases, and esterases, among many others. A canonical 8-stranded beta-sheet fold with twisted, parallel topology forms the core of alpha/beta-hydrolases. Several alpha-helices flank either face of this fold, though their number and location are different depending on the specific protein. The catalytic domain comprises residues 15-181, 297-372 of MhMetX, residues 17-183, 304-379 of MaMetX, and residues 17-181, 311-372 of MtMetX. The catalytic domain contains the active site tunnel with its a canonical catalytic triad. The catalytic triad of nucleophile-His-acid is the alpha/beta-hydrolase family's most conserved feature. Just as in other known HTA structures, MtHTA, MhHTA, and MaHTA contain a serine, aspartic acid, and histidine in the active site. HTAs have a serine between beta7 and alpha3, an aspartic acid on the loop between beta9 and alpha6, and histidine on alpha7 for these residues. For MtHTA and MhHTA, Ser157, Asp320, and His350 comprise the active site. MaHTA's triad is comprised of Ser160, Asp327, His357. The catalytic serine sits at the end of a deep catalytic tunnel) [Chaton 2019]; metabolism (the mycobacterial homoserine transacetylases is central to methionine biosynthesis) [Chaton 2019]; structure determination and comparison to structures of the Mycolicibacterium abscessus (MaMetX) and Mycolicibacterium hassiacum (MhMetX) MetX enzymes, homology structure modelling with bound cofactors of MetX(15-70), analysis of the potential ligandability of MetX. Two copies of each monomer exist in the asymmetric unit of all three structures. MetX can be divided into two distinct structural domains, the catalytic domain, and the lid domain. Active site structure and catalytic mechanism, overview [Chaton 2019]; physiological function (the homoserine transacetylase MetX converts L-homoserine to O-acetyl-L-homoserine at the committed step of the methionine biosynthesis pathway) [Chaton 2019]
Variants in Mycobacterium tuberculosis: construction of truncated enzyme and isolated active site [Chaton 2019]
Crystal structure in Mycobacterium tuberculosis: purified enzyme, vapor diffusion hanging drop method, mixing of 0.001 ml of 13.8 mg/ml protein solution with 0.001 ml of well solution containing 0.1 M Tris-HCl, pH 8.5, and 1.8 M magnesium sulfate, 18°C, several days, X-ray diffraction structure determination and analysis at 1.90-1.95 A resolution, molecular replacement using the MaMetX structure as a search model [Chaton 2019]
Cloning in Mycobacterium tuberculosis: gene metX, sequence comparisons [Chaton 2019]
Application in Mycobacterium tuberculosis: drug development (possibilty to target the methionine biosynthesis pathway, which is not part of the host metabolism, through inhibition of the enzyme, structure-based drug design) [Chaton 2019]
Names used in Mycobacterium tuberculosis: homoserine transacetylase [Chaton 2019]; HTA [Chaton 2019]; MetX [Chaton 2019]; MetXA [Chaton 2019]; MtHTA [Chaton 2019]; MtMetX [Chaton 2019]

Protein in Cryptococcus neoformans: studied in [Nazi 2007]
Substrates and products in Cryptococcus neoformans: acetyl-CoA + L-homoserine -> CoA + O-acetyl-L-homoserine [Nazi 2007]
Inhibitors (-) in Cryptococcus neoformans: 6-carbamoyl-3a,4,5,9b-tetrahydro-3H-cyclopenta[c]quinoline-4-carboxylic acid (competitive inhibitor of acetyl-CoA) [Nazi 2007]
Ki in Cryptococcus neoformans: 0.0136 mM for 6-carbamoyl-3a,4,5,9b-tetrahydro-3H-cyclopenta[c]quinoline-4-carboxylic acid (Ki value of competitive inhibition of acetyl-CoA) [Nazi 2007]; 0.0917 mM for 6-carbamoyl-3a,4,5,9b-tetrahydro-3H-cyclopenta[c]quinoline-4-carboxylic acid (Ki value of noncompetitive inhibition of L-homoserine) [Nazi 2007]
IC50 in Cryptococcus neoformans: 0.156 mM for 6-carbamoyl-3a,4,5,9b-tetrahydro-3H-cyclopenta[c]quinoline-4-carboxylic acid (in the presence of 0.01 mM acetyl-CoA) [Nazi 2007]; 0.287 mM for 6-carbamoyl-3a,4,5,9b-tetrahydro-3H-cyclopenta[c]quinoline-4-carboxylic acid (in the presence of 0.1 mM acetyl-CoA) [Nazi 2007]
KM in Cryptococcus neoformans: kcat/Km (substrate L-homoserine): 130000/Msec, (substrate acetyl-CoA): 878000/Msec [Nazi 2007]
kcat in Cryptococcus neoformans: 122 s-1 for L-homoserine [Nazi 2007]
Variants in Cryptococcus neoformans: Met auxotrophy is shown by a constructed MET2 mutant and its growth behavior in Met-deficient media [Nazi 2007]
pH optimum in Cryptococcus neoformans: 8 (assay at) [Nazi 2007]
Cloning in Cryptococcus neoformans: expressed in Escherichia coli as a His-tagged fusion protein [Nazi 2007]
Purification in Cryptococcus neoformans: using Ni-NTA chromatography [Nazi 2007]
Application in Cryptococcus neoformans: medicine (using a mouse inhalation model of infection it is shown that MET2 is required for virulence, making fungal HTA a viable target for new antibiotic discovery) [Nazi 2007]
Names used in Cryptococcus neoformans: CnHTA [Nazi 2007]; homoserine transacetylase [Nazi 2007]; MET2 [Nazi 2007]

Protein in Mycolicibacterium hassiacum: metX (K5B926) (i.e. Mycolicibacterium hassiacum) [Chaton 2019]
Natural substrates and products in Mycolicibacterium hassiacum: acetyl-CoA + L-homoserine -> CoA + O-acetyl-L-homoserine [Chaton 2019]
Cofactors in Mycolicibacterium hassiacum: acetyl-CoA [Chaton 2019]
Function in Mycolicibacterium hassiacum: evolution (the organization of the catalytic domains' fold marks MetX as members of the alpha/beta-hydrolase superfamily. It is a highly diverse family that includes proteases, lipases, and esterases, among many others. A canonical 8-stranded beta-sheet fold with twisted, parallel topology forms the core of alpha/beta-hydrolases. Several alpha-helices flank either face of this fold, though their number and location are different depending on the specific protein. The catalytic domain comprises residues 15-181, 297-372 of MhMetX, residues 17-183, 304-379 of MaMetX, and residues 17-181, 311-372 of MtMetX. The catalytic domain contains the active site tunnel with its a canonical catalytic triad. The catalytic triad of nucleophile-His-acid is the alpha/beta-hydrolase family's most conserved feature. Just as in other known HTA structures, MtHTA, MhHTA, and MaHTA contain a serine, aspartic acid, and histidine in the active site. HTAs have a serine between beta7 and alpha3, an aspartic acid on the loop between beta9 and alpha6, and histidine on alpha7 for these residues. For MtHTA and MhHTA, Ser157, Asp320, and His350 comprise the active site. MaHTA's triad is comprised of Ser160, Asp327, His357. The catalytic serine sits at the end of a deep catalytic tunnel) [Chaton 2019]; metabolism (the mycobacterial homoserine transacetylases is central to methionine biosynthesis) [Chaton 2019]; structure determination and comparison to structures of the Mycolicibacterium abscessus (MaMetX) and Mycolicibacterium tuberculosis (MtMetX) MetX enzymes, homology structure modelling with bound cofactors of MetX(77-372), analysis of the potential ligandability of MetX. Two copies of each monomer exist in the asymmetric unit of all three structures. MetX can be divided into two distinct structural domains, the catalytic domain, and the lid domain. Active site structure and catalytic mechanism, overview [Chaton 2019]; physiological function (the homoserine transacetylase MetX converts L-homoserine to O-acetyl-L-homoserine at the committed step of the methionine biosynthesis pathway) [Chaton 2019]
Variants in Mycolicibacterium hassiacum: construction of truncated enzyme and isolated active site [Chaton 2019]
Crystal structure in Mycolicibacterium hassiacum: purified enzyme, vapor diffusion hanging drop method, mixing of 0.001 ml of 13.8 mg/ml protein solution with 0.001 ml of well solution containing 0.2 M Ca acetate, and 20% PEG 3350, 18°C, several days, X-ray diffraction structure determination and analysis at 1.47-1.51 A resolution, molecular replacement using the structure of homoserine O-acetyltransferase from Bacillus anthracis (PDB ID 3I1I) as a search model [Chaton 2019]
Cloning in Mycolicibacterium hassiacum: gene metX, sequence comparisons [Chaton 2019]
Names used in Mycolicibacterium hassiacum: homoserine transacetylase [Chaton 2019]; HTA [Chaton 2019]; MetX [Chaton 2019]; MetXA [Chaton 2019]; metX_2 [Chaton 2019]; MhHTA [Chaton 2019]; MhMetX [Chaton 2019]

Protein in Neurospora sp.: studied in [Nagai 1971, Nagai 1967]
Natural substrates and products in Neurospora sp.: acetyl-CoA + L-homoserine -> CoA + O-acetyl-L-homoserine (product: intermediate in methionine biosynthesis) [Nagai 1967]
Substrates and products in Neurospora sp.: acetyl-CoA + L-homoserine => CoA + O-acetyl-L-homoserine (acetyl phosphate, acetyl carnitine, acetyl-[acyl-carrier-protein] from E. coli) [Nagai 1971]; catalyzes reversible L-homoserine/O-acetyl-L-homoserine exchange in the absence of acetyl-CoA [Nagai 1971, Nagai 1967]; acetyl-CoA + L-homoserine -> CoA + O-acetyl-L-homoserine (acetyl imidazole cannot replace acetyl-CoA) [Nagai 1967]; acetyl-CoA + L-homoserine -> CoA + O-acetyl-L-homoserine (acetyl phosphate, acetyl carnitine, acetyl-[acyl-carrier-protein] from E. coli) [Nagai 1967]
Inhibitors (-) in Neurospora sp.: L-methionine (multivalent feed-back inhibition) [Nagai 1971]; S-adenosyl-L-methionine (multivalent feed-back inhibition) [Nagai 1971]; acetylcarnitine [Nagai 1967]
Specific activity in Neurospora sp.: 3.6 µmol/min/mg [Nagai 1971]; 0.0036 µmol/min/mg [Nagai 1967]
Variants in Neurospora sp.: methionine deficient strains do not perform the L-homoserine/O-acetyl-L-homoserine exchange reaction [Nagai 1967]
pH optimum in Neurospora sp.: 7.3-7.5 (assay at) [Nagai 1967]
Temperature optimum in Neurospora sp.: 30 °C (assay at) [Nagai 1971, Nagai 1967]
Purification in Neurospora sp.: partial [Nagai 1971, Nagai 1967]

Protein in Mycobacteroides abscessus: metXA (B1MG17) (i.e. Mycolicibacterium abscessus or Mycobacterium abscessus) [Chaton 2019]
Natural substrates and products in Mycobacteroides abscessus: acetyl-CoA + L-homoserine -> CoA + O-acetyl-L-homoserine [Chaton 2019]
Cofactors in Mycobacteroides abscessus: acetyl-CoA [Chaton 2019]
Function in Mycobacteroides abscessus: evolution (the organization of the catalytic domains' fold marks MetX as members of the alpha/beta-hydrolase superfamily. It is a highly diverse family that includes proteases, lipases, and esterases, among many others. A canonical 8-stranded beta-sheet fold with twisted, parallel topology forms the core of alpha/beta-hydrolases. Several alpha-helices flank either face of this fold, though their number and location are different depending on the specific protein. The catalytic domain comprises residues 15-181, 297-372 of MhMetX, residues 17-183, 304-379 of MaMetX, and residues 17-181, 311-372 of MtMetX. The catalytic domain contains the active site tunnel with its a canonical catalytic triad. The catalytic triad of nucleophile-His-acid is the alpha/beta-hydrolase family's most conserved feature. Just as in other known HTA structures, MtHTA, MhHTA, and MaHTA contain a serine, aspartic acid, and histidine in the active site. HTAs have a serine between beta7 and alpha3, an aspartic acid on the loop between beta9 and alpha6, and histidine on alpha7 for these residues. For MtHTA and MhHTA, Ser157, Asp320, and His350 comprise the active site. MaHTA's triad is comprised of Ser160, Asp327, His357. The catalytic serine sits at the end of a deep catalytic tunnel) [Chaton 2019]; metabolism (the mycobacterial homoserine transacetylases is central to methionine biosynthesis) [Chaton 2019]; structure determination and comparison to structures of the Mycolicibacterium tuberculosis (MtMetX) and Mycolicibacterium hassiacum (MhMetX) MetX enzymes, homology structure modelling with bound cofactors of MetX(10-379), analysis of the potential ligandability of MetX. Two copies of each monomer exist in the asymmetric unit of all three structures. MetX can be divided into two distinct structural domains, the catalytic domain, and the lid domain. Active site structure and catalytic mechanism, overview [Chaton 2019]; physiological function (the homoserine transacetylase MetX converts L-homoserine to O-acetyl-L-homoserine at the committed step of the methionine biosynthesis pathway) [Chaton 2019]
Variants in Mycobacteroides abscessus: construction of truncated enzyme and isolated active site [Chaton 2019]
Crystal structure in Mycobacteroides abscessus: purified enzyme, vapor diffusion hanging drop method, mixing of 0.001 ml of 13.8 mg/ml protein solution with 0.001 ml of well solution 1.2 M NaH2PO4, 0.8 M K2HPO4, 0.2 M Li sulphate, and 0.1 M CHES, pH 9.0, 18°C, several days, X-ray diffraction structure determination and analysis at 1.69-1.73 A resolution, molecular replacement using the MhMetX structure as a search model [Chaton 2019]
Cloning in Mycobacteroides abscessus: gene metX, sequence comparisons [Chaton 2019]
Names used in Mycobacteroides abscessus: homoserine transacetylase [Chaton 2019]; HTA [Chaton 2019]; MaHTA [Chaton 2019]; MaMetX [Chaton 2019]; MetX [Chaton 2019]

Protein in Staphylococcus aureus: gene met2 [Thangavelu 2014]
Natural substrates and products in Staphylococcus aureus: acetyl-CoA + L-homoserine -> CoA + O-acetyl-L-homoserine [Thangavelu 2014]
Cofactors in Staphylococcus aureus: acetyl-CoA [Thangavelu 2014]
Function in Staphylococcus aureus: metabolism (the enzyme reaction represents a critical control point for cell growth and viability) [Thangavelu 2014]; the enzyme structure belongs to the alpha/beta-hydrolase superfamily, consisting of two distinct domains: a core alpha/beta-domain containing the catalytic site and a lid domain assembled into a helical bundle. The active site consists of a classical catalytic triad located at the end of a deep tunnel, structure comparisons, overview. The reaction catalyzed by the enzyme involves the acetylation of the gamma-hydroxyl of homoserine through an acetyl-CoA-dependent acetylation via a double-displacement mechanism facilitated by a classic Ser-His-Asp catalytic triad which is located at the bottom of a narrow tunnel [Thangavelu 2014]
pH optimum in Staphylococcus aureus: 7.5 (assay at) [Thangavelu 2014]
Crystal structure in Staphylococcus aureus: purified recombinant apoenzyme, hanging-drop vapor-diffusion method, mixing of 0.001 ml of 5 mg/ml protein solution with 0.001 ml of well solution, containing 0.7 M ammonium formate, 100 mM imidazole-HCl, pH 6.5, 20°C, 5-7 days, X-ray diffraction structure determination and analysis at 2.45 A resolution [Thangavelu 2014]
Cloning in Staphylococcus aureus: gene met2, DNA and amino acid sequence determination and analysis, recombinant expression in Escherichia coli strain BL21(DE3) [Thangavelu 2014]
Purification in Staphylococcus aureus: recombinant His-tagged enzyme from Escherichia coli strain BL21(DE3) by nickel affinity and anion excange chromatography, followed by gel electrophoresis, dialysis, and ultrafiltration [Thangavelu 2014]
Names used in Staphylococcus aureus: HTA [Thangavelu 2014]

Protein in Leptospira interrogans: metXA (Q8F4I0) [Wang 2007]
Substrates and products in Leptospira interrogans: acetyl-CoA + L-homoserine -> CoA + O-acetyl-L-homoserine [Wang 2007]
KM in Leptospira interrogans: 0.95 mM for acetyl-CoA [Wang 2007]; 1.6 mM for L-homoserine [Wang 2007]
Subunits in Leptospira interrogans: homodimer (crystal structure) [Wang 2007]
Molecular weight in Leptospira interrogans: 40000 Da (SDS-PAGE) [Wang 2007]
Crystal structure in Leptospira interrogans: crystal structure of HTA from Leptospira interrogans is determined at 2.2 A resolution using selenomethionyl single-wavelength anomalous diffraction method. HTA is modular and consists of two structurally distinct domains: a core alpha/beta domain containing the catalytic site and a helical bundle called the lid domain. Structure fold belongs to alpha/beta hydrolase superfamily with the characteristic catalytic triad residues in the active site. The catalytic His and Ser are both present in two conformations, which may be involved in the catalytic mechanism for acetyl transfer [Wang 2007]
Names used in Leptospira interrogans: homoserine O-acetyltransferase [Wang 2007]; HTA [Wang 2007]

Protein in Corynebacterium glutamicum: metA gene [Park 1998]
Natural substrates and products in Corynebacterium glutamicum: acetyl-CoA + L-homoserine -> CoA + O-acetyl-L-homoserine (first reaction in L-methionine biosynthesis) [Park 1998]
Substrates and products in Corynebacterium glutamicum: acetyl-CoA + L-homoserine -> CoA + O-acetyl-L-homoserine (preference for acetyl-CoA) [Park 1998]
Molecular weight in Corynebacterium glutamicum: amino acid sequence comparison [Park 1998]; 41000 Da (amino acid sequence determination) [Park 1998]
Cloning in Corynebacterium glutamicum: metA gene, complementation of Escherichia coli metA deficient mutant, DNA sequence determination [Park 1998]

Protein in Fusarium graminearum: anamorph: Fusarium graminearum, wild-type strain Z03643 [Han 2004]
Natural substrates and products in Fusarium graminearum: acetyl-CoA + L-homoserine -> CoA + O-acetyl-L-homoserine (a key enzyme in methionine biosynthesis) [Han 2004]
Substrates and products in Fusarium graminearum: acetyl-CoA + L-homoserine -> CoA + O-acetyl-L-homoserine [Han 2004]
Variants in Fusarium graminearum: construction of the methionine auxotroph mutant strain Z43R3912 by restriction enzyme-mediated integration REMI, the mutant strain shows pleiotrophic phenotypes including reduced virulence on host cereal plants and lack of sexual development, overview, mutation is tagged with the hygromycin B resistance marker and insertion can be located in the HOA gene ancoding the enzyme, complementation of the mutants methionine auxotrophy by expression of metE and GrzmetE genes from Aspergillus nidulans [Han 2004]
Cloning in Fusarium graminearum: subcloning in Escherichia coli [Han 2004]
Application in Fusarium graminearum: molecular biology (the HOA gene can be used as a selectable marker for transformation of Gibberella zeae) [Han 2004]

Protein in Leptospira meyeri: metXA (P94891) (metX gene) [Bourhy 1997]
Natural substrates and products in Leptospira meyeri: acetyl-CoA + L-homoserine -> CoA + O-acetyl-L-homoserine (first reaction in L-methionine biosynthesis) [Bourhy 1997]
Substrates and products in Leptospira meyeri: acetyl-CoA + L-homoserine -> CoA + O-acetyl-L-homoserine [Bourhy 1997]
Cloning in Leptospira meyeri: overexpression of metX in Escherichia coli BL21 (DE3), complementation of Escherichia coli metA deficient mutant, amino acid sequence determination [Bourhy 1997]

Protein in Streptomyces lavendulae ATCC 11924: dcsE (D2Z028) (gene dcsE; gene dcsE) [Oda 2013]
Natural substrates and products in Streptomyces lavendulae ATCC 11924: acetyl-CoA + L-homoserine -> CoA + O-acetyl-L-homoserine [Oda 2013]
Substrates and products in Streptomyces lavendulae ATCC 11924: the enzyme prefers L-serine as a substrate, cf. EC 2.3.1.30, but is also active with L-homoserine, substrate specificity, overview [Oda 2013]

Protein in Ascobolus immersus: studied in [Goyon 1988]
Cloning in Ascobolus immersus: met2-gene, expression in Escherichia coli DH1, DNA and amino acid sequence determination [Goyon 1988]

Protein in Mycolicibacterium smegmatis ATCC 19420: A0A8B4QGM8 (i.e. Mycolicibacterium smegmatis) [Sagong 2019]
Natural substrates and products in Mycolicibacterium smegmatis ATCC 19420: acetyl-CoA + L-homoserine -> CoA + O-acetyl-L-homoserine [Sagong 2019]

Protein in Mycobacteroides abscessus ATCC 19977 / Mycobacteroides abscessus CIP 104536 / Mycobacteroides abscessus DSM 44196 / Mycobacteroides abscessus JCM 13569 / Mycobacteroides abscessus NCTC 13031 / Mycobacteroides abscessus TMC 1543: metXA (B1MG17) (i.e. Mycolicibacterium abscessus or Mycobacterium abscessus) [Chaton 2019]
Natural substrates and products in Mycobacteroides abscessus ATCC 19977 / Mycobacteroides abscessus CIP 104536 / Mycobacteroides abscessus DSM 44196 / Mycobacteroides abscessus JCM 13569 / Mycobacteroides abscessus NCTC 13031 / Mycobacteroides abscessus TMC 1543: acetyl-CoA + L-homoserine -> CoA + O-acetyl-L-homoserine [Chaton 2019]

Protein in Mycolicibacterium hassiacum 3849 / Mycolicibacterium hassiacum CIP 105218 / Mycolicibacterium hassiacum DSM 44199 / Mycolicibacterium hassiacum JCM 12690: metX (K5B926) (i.e. Mycolicibacterium hassiacum) [Chaton 2019]
Natural substrates and products in Mycolicibacterium hassiacum 3849 / Mycolicibacterium hassiacum CIP 105218 / Mycolicibacterium hassiacum DSM 44199 / Mycolicibacterium hassiacum JCM 12690: acetyl-CoA + L-homoserine -> CoA + O-acetyl-L-homoserine [Chaton 2019]

References:
[Yamagata 1988] Yamagata, S. Acetyl-CoA: L-homoserine O-acetyltransferase of the yeast Saccharomyces: substrate kinetics (1988), Kyoyobu Kenkyu Hokoku, 24, 27-28.
[Nagai 1971] Nagai, S.; Kerr, D. Homoserine transacetylase (Neurospora) (1971), Methods Enzymol., 17B, 442-445.
[Miyajima 1973] Miyajima, R.; Shiio, I. Regulation of aspartate family amino acid biosynthesis in Brevibacterium flavum. VII. Properities of homoserine O-transacetylase (1973), J. Biochem., 73, 1061-1068.
[Wyman 1975] Wyman, A.; Paulus, H. Purification and properties of homoserine transacetylase from Bacillus polymyxa (1975), J. Biol. Chem., 250, 3897-3903.
[Goyon 1988] Goyon, C.; Faugeron, G.; Rossignol, J.L. Molecular cloning and characterization of the met2 gene from Ascobolus immersus (1988), Gene, 63, 297-308.
[Nagai 1967] Nagai, S.; Flavin, M. Acetylhomoserine. An intermediate in the fungal biosynthesis of methionine (1967), J. Biol. Chem., 242, 3884-3895.
[Bourhy 1997] Bourhy, P.; Martel, A.; Margarita, D.; Saint Girons, I.; Belfaiza, J. Homoserine O-acetyltransferase, involved in the Leptospira meyeri methionine biosynthetic pathway, is not feedback inhibited (1997), J. Bacteriol., 179, 4396-4398.
[Park 1998] Park, S.D.; Lee, J.Y.; Kim, Y.; Kim, J.H.; Lee, H.S. Isolation and analysis of metA, a methionine biosynthetic gene encoding homoserine acetyltransferase in Corynebacterium glutamicum (1998), Mol. Cell, 8, 286-294.
[Han 2004] Han, Y.K.; Lee, T.; Han, K.H.; Yun, S.H.; Lee, Y.W. Functional analysis of the homoserine O-acetyltransferase gene and its identification as a selectable marker in Gibberella zeae (2004), Curr. Genet., 46, 205-212.
[Nazi 2007] Nazi, I.; Scott, A.; Sham, A.; Rossi, L.; Williamson, P.R.; Kronstad, J.W.; Wright, G.D. Role of homoserine transacetylase as a new target for antifungal agents (2007), Antimicrob. Agents Chemother., 51, 1731-1736.
[Wang 2007] Wang, M.; Liu, L.; Wang, Y.; Wei, Z.; Zhang, P.; Li, Y.; Jiang, X.; Xu, H.; Gong, W. Crystal structure of homoserine O-acetyltransferase from Leptospira interrogans (2007), Biochem. Biophys. Res. Commun., 363, 1050-1056.
[Thangavelu 2014] Thangavelu, B.; Pavlovsky, A.G.; Viola, R. Structure of homoserine O-acetyltransferase from Staphylococcus aureus: the first Gram-positive ortholog structure (2014), Acta Crystallogr. Sect. F, 70, 1340-1345.
[Oda 2013] Oda, K.; Matoba, Y.; Kumagai, T.; Noda, M.; Sugiyama, M. Crystallographic study to determine the substrate specificity of an L-serine-acetylating enzyme found in the D-cycloserine biosynthetic pathway (2013), J. Bacteriol., 195, 1741-1749.
[Sagong 2019] Sagong, H.Y.; Hong, J.; Kim, K.J. Crystal structure and biochemical characterization of O-acetylhomoserine acetyltransferase from Mycobacterium smegmatisATCC 19420 (2019), Biochem. Biophys. Res. Commun., 517, 399-406 .
[Chaton 2019] Chaton, C.T.; Rodriguez, E.S.; Reed, R.W.; Li, J.; Kenner, C.W.; Korotkov, K.V. Structural analysis of mycobacterial homoserine transacetylases central to methionine biosynthesis reveals druggable active site (2019), Sci. Rep., 9, 20267 .